L-threonine biosynthesis in Staphylococcus carnosus (strain TM300)

Class: Amino-acid biosynthesis

Sub-pathway: L-threonine from L-aspartate
Step 4 of 5: Homoserine kinase, gene thrB (Sca_0972), UniProt B9DP91, EC 2.7.1.39
  L-homoserine + ATP = O-phospho-L-homoserine + ADP + H(+) [RHEA:13985]
  Location: Cytoplasm
  Function: Catalyzes the ATP-dependent phosphorylation of L-homoserine to L-homoserine phosphate.
  Evidence for the pathway: by sequence model
